EC 1.1.1.138: mannitol 2-dehydrogenase (NADP+) (BRENDA) (part 2 of 2)
Reaction: D-mannitol + NADP+ = D-fructose + NADPH + H+

Protein in Lactobacillus intermedius: NRRL B-3693, enzyme production depends on growth on fructose or sucrose [Saha 2004]
Substrates and products in Lactobacillus intermedius: D-fructose + NADPH <=> D-mannitol + NADP+ [Saha 2004]; D-mannitol + NAD+ <=> D-fructose + NADH + H+ (less than 25% of the activity with NADP+) [Saha 2004]; D-mannitol + NADP+ <=> D-fructose + NADPH + H+ [Saha 2004]; no substrate: glucose, xylose, arabinose [Saha 2004]
Cofactors in Lactobacillus intermedius: NADP+ [Saha 2004]; NADPH [Saha 2004]
Inhibitors (-) in Lactobacillus intermedius: EDTA (10 mM, 60% inhibition) [Saha 2004]; not inhibitory: CaCl2, MgCl2, Cocl2, dithiothreitol [Saha 2004]; p-chloromercuribenzoate (0.2 mM, complete inhibition) [Saha 2004]
KM in Lactobacillus intermedius: 20 mM for D-fructose (pH 5.5, 30°C) [Saha 2004]
Specific activity in Lactobacillus intermedius: 331 µmol/min/mg (pH 5.5, 30°C) [Saha 2004]
Subunits in Lactobacillus intermedius: heterotetramer (2 * 43000 + 2 * 34500, SDS-PAGE, both subunits have the same amino-terminal amino acid sequence) [Saha 2004]
Molecular weight in Lactobacillus intermedius: 34500 Da (2 * 43000 + 2 * 34500, SDS-PAGE, both subunits have the same amino-terminal amino acid sequence) [Saha 2004]; 43000 Da (2 * 43000 + 2 * 34500, SDS-PAGE, both subunits have the same amino-terminal amino acid sequence) [Saha 2004]; 170000 Da (gel filtration) [Saha 2004]
pH optimum in Lactobacillus intermedius: 5.5 (reduction of D-fructose) [Saha 2004]; 7 (oxidation of D-fructose) [Saha 2004]
pH range in Lactobacillus intermedius: 5 (reduction of D-fructose, 35% of maximum activity) [Saha 2004]; 6.5 (reduction of D-fructose, 50% of maximum activity) [Saha 2004]
Temperature optimum in Lactobacillus intermedius: 35 °C (reduction of D-fructose) [Saha 2004]
Temperature range in Lactobacillus intermedius: 50 °C (reduction of D-fructose, 44% of maximum activity) [Saha 2004]; 60 °C (reduction of D-fructose, 15% of maximum activity) [Saha 2004]
pI in Lactobacillus intermedius: 4.9 (isoelectric focusing) [Saha 2004]
pH stability in Lactobacillus intermedius: 4.5-8 [Saha 2004]
Thermal stability in Lactobacillus intermedius: 35 °C (stable up to) [Saha 2004]

Protein in Penicillium chrysogenum: studied in [Boutelje 1983]
Natural substrates and products in Penicillium chrysogenum: D-mannitol + NADP+ -> D-fructose + NADPH + H+ [Boutelje 1983]
Substrates and products in Penicillium chrysogenum: L-arabinitol + NADP+ -> L-xylulose + NADPH + H+ (5% of the activity compared to D-mannitol) [Boutelje 1983]; L-sorbitol + NADP+ <=> L-sorbose + NADPH (4% of the activity compared to D-mannitol) [Boutelje 1983]
Cofactors in Penicillium chrysogenum: NADP+ (cannot be replaced by NAD+) [Boutelje 1983]
Metals and ions in Penicillium chrysogenum: Mg2+ (35% activation at 10 mM) [Boutelje 1983]
Inhibitors (-) in Penicillium chrysogenum: Cd2+ (65% inhibition at 0.002 mM) [Boutelje 1983]; Cu2+ (complete inhibition at 1 mM) [Boutelje 1983]; Fe2+ (86% inhibition at 1 mM) [Boutelje 1983]; Hg2+ (complete inhibition at 1 mM) [Boutelje 1983]; Mn2+ (11% inhibition at 1 mM) [Boutelje 1983]; NADP+ (Ki: 0.021 mM) [Boutelje 1983]; Sn2+ (29% inhibition at 1 mM) [Boutelje 1983]; Zn2+ (30% inhibition at 0.02 mM) [Boutelje 1983]
KM in Penicillium chrysogenum: 0.014 mM for NADP+ [Boutelje 1983]; 0.76 mM for D-mannitol [Boutelje 1983]
Specific activity in Penicillium chrysogenum: 18.1 µmol/min/mg [Boutelje 1983]
Source tissue in Penicillium chrysogenum: mycelium [Boutelje 1983]
Subunits in Penicillium chrysogenum: tetramer (4 * 40000, SDS-PAGE) [Boutelje 1983]
Molecular weight in Penicillium chrysogenum: 40000 Da (4 * 40000, SDS-PAGE) [Boutelje 1983]; 160000 Da (gel filtration) [Boutelje 1983]
pH optimum in Penicillium chrysogenum: 7.3 (50 mM MOPS-KOH buffer) [Boutelje 1983]
pH stability in Penicillium chrysogenum: 6 (50 mM MOPS-KOH buffer, after an initial loss of 25% of activity stable for 5 days at 30°C) [Boutelje 1983]
Thermal stability in Penicillium chrysogenum: 30 °C (50 mM MOPS-KOH buffer, pH 6.0, stable for 5 days) [Boutelje 1983]
Purification in Penicillium chrysogenum: to homogeneity, chromatography techniques [Boutelje 1983]

Protein in Alternaria alternata: studied in [Hult 1980, Velez 2008]; P0C0Y4 [Schneider 2006]
Natural substrates and products in Alternaria alternata: D-mannitol + NADP+ -> D-fructose + NADPH + H+ (involved in the mannitol cycle, important for NADPH regeneration) [Hult 1980]
Substrates and products in Alternaria alternata: D-fructose + NADPH + H+ <=> D-mannitol + NADP+ [Schneider 2006]; D-mannitol + NAD(P)+ -> D-fructose + NAD(P)H + H+ [Velez 2008]; D-mannitol + NADP+ <=> D-fructose + NADPH + H+ [Velez 2008]
Cofactors in Alternaria alternata: NADP+ (specific for NADP+) [Hult 1980]; NADP+ [Schneider 2006, Velez 2008]; NADPH [Schneider 2006]
Activators (+) in Alternaria alternata: MtDH transcript increases after treatment with tobacco leaf extract [Velez 2008]; transcript of both MtDH and MPDH start to increase by 30 min after the addition of tobacco extract, reaching 2.5fold to almost 4fold higher by 2 h. No increase in transcript for MtDH and MPDH if cultures are treated with water instead of tobacco leaf extract [Velez 2008]
Inhibitors (-) in Alternaria alternata: D-fructose (substrate inhibition occurred at concentrations above 750 mM) [Schneider 2006]
KM in Alternaria alternata: 0.0187 mM for NADPH (+/- 0.0035 mM, pH 7.0, room temperature) [Schneider 2006]; 0.0187 mM for NADPH (plusminus 0.0035 mM, pH 7.0, room temperature) [Schneider 2006]; 474 mM for D-fructose (+/- 80 mM, pH 7.0, room temperature) [Schneider 2006]; 474 mM for D-fructose (plusminus 80 mM, pH 7.0, room temperature) [Schneider 2006]
Source tissue in Alternaria alternata: cell culture [Hult 1980]
Variants in Alternaria alternata: MtDH mutant produces less mannitol than compared to the wild-type. The MtDH/MPDH double mutant does not produce mannitol. Response of the genes in the disruption mutants is similar to that in wild-type. Conidia of mutants are viable and germinated normally. Elevated levels of trehalose in the mutants, suggesting that trehalose may substitute for mannitol as a storage compound for germination. Tobacco inoculation shows no reduction in lesion severity caused by the MtDH mutant as compared with wild-type, whereas the MtDH/MPDH double mutant causes significantly less disease. The double mutant is unaffected in the ability to germinate and produce appressoria on tobacco leaves and elicites a defense response from the host, indicating that it is able to penetrate and infect the host [Velez 2008]
Molecular weight in Alternaria alternata: 28610 Da [Schneider 2006]
pI in Alternaria alternata: 5.88 [Schneider 2006]
Cloning in Alternaria alternata: expressed in Escherichia coli [Schneider 2006]
Names used in Alternaria alternata: MtDH [Schneider 2006, Velez 2008]; NADP-dependent mannitol dehydrogenase [Schneider 2006]

Protein in Uromyces viciae-fabae: biotrophic plant pathogenic rust fungus, gene MAD1 [Voegele 2005]
Natural substrates and products in Uromyces viciae-fabae: D-mannitol + NADP+ <=> D-fructose + NADPH + H+ (the enzyme has a dual role in mannitol metabolism, D-mannitol is the main storage sugar in spores) [Voegele 2005]
Substrates and products in Uromyces viciae-fabae: D-mannitol + NADP+ <=> D-fructose + NADPH + H+ (the reverse reaction occurs only when D-fructose is provided as substrate, and is preferred) [Voegele 2005]
Cofactors in Uromyces viciae-fabae: NADP+ [Voegele 2005]; NADPH [Voegele 2005]
KM in Uromyces viciae-fabae: kinetic and thermodynamic analysis, recombinant enzyme [Voegele 2005]; 0.034 mM for NADP+ (pH 10.0, recombinant enzyme) [Voegele 2005]; 0.038 mM for NADPH (pH 5.2, recombinant enzyme) [Voegele 2005]; 0.804 mM for D-fructose (pH 5.2, recombinant enzyme) [Voegele 2005]; 78 mM for D-mannitol (pH 10.0, recombinant enzyme) [Voegele 2005]
Specific activity in Uromyces viciae-fabae: 0.4 µmol/min/mg (recombinant enzyme, forward reaction) [Voegele 2005]; 1 µmol/min/mg (recombinant enzyme, reverse reaction) [Voegele 2005]
Source tissue in Uromyces viciae-fabae: haustorial mother cell [Voegele 2005]; haustorium (lumen) [Voegele 2005]; no activity in intercellular hyphae, the pathogen infects leaves of Vicia faba forming haustoria [Voegele 2005]; spore [Voegele 2005]
pH optimum in Uromyces viciae-fabae: 6 (reverse reaction, recombinant enzyme) [Voegele 2005]; 10.5 (forward reaction, recombinant enzyme) [Voegele 2005]
pH range in Uromyces viciae-fabae: 8.5-11 (sharp decline below pH 8.5 and above pH 11.0, forward reaction, recombinant enzyme) [Voegele 2005]
Cloning in Uromyces viciae-fabae: gene MAD1, expression analysis in fungal tissue, recombinant expression in yeast [Voegele 2005]
Names used in Uromyces viciae-fabae: MAD1p [Voegele 2005]; mannitol dehydrogenase 1 [Voegele 2005]; PIG8p (formerly) [Voegele 2005]

Protein in Fusarium graminearum: studied in [Hult 1980]; Fusarium graminearum [Trail 2002]
Natural substrates and products in Fusarium graminearum: D-mannitol + NADP+ -> D-fructose + NADPH + H+ (involved in the mannitol cycle, important for NADPH regeneration) [Hult 1980]
Substrates and products in Fusarium graminearum: D-fructose + NADPH <=> D-mannitol + NADP+ [Trail 2002]; D-mannitol + NADP+ <=> D-fructose + NADPH + H+ [Trail 2002]; L-sorbitol + NADP+ <=> L-sorbose + NADPH + H+ (21% of the activity with D-mannitol) [Trail 2002]
Cofactors in Fusarium graminearum: NADP+ (specific for NADP+) [Hult 1980]
Inhibitors (-) in Fusarium graminearum: D-fructose (inhibitory above 600 mM) [Trail 2002]; NADPH (inhibitory above 0.3 mM) [Trail 2002]
KM in Fusarium graminearum: 0.07 mM for NADPH (cosubstrate fructose, pH 7.0, 30°C) [Trail 2002]; 0.078 mM for NADP+ (cosubstrate mannitol, pH 9.0, 30°C) [Trail 2002]; 0.14 mM for NADP+ (cosubstrate mannitol, pH 7.0, 30°C) [Trail 2002]; 40 mM for D-mannitol (cosubstrate NADP+, pH 9.0, 30°C) [Trail 2002]; 57 mM for D-mannitol (cosubstrate NADP+, pH 7.0, 30°C) [Trail 2002]; 290 mM for D-fructose (cosubstrate NADPH, pH 7.0, 30°C) [Trail 2002]
Specific activity in Fusarium graminearum: 0.54 µmol/min/mg (pH 9.0, 30°C) [Trail 2002]
Source tissue in Fusarium graminearum: cell culture [Hult 1980]
Subunits in Fusarium graminearum: tetramer (4 * 29000, SDS-PAGE) [Trail 2002]
Molecular weight in Fusarium graminearum: 29000 Da (4 * 29000, SDS-PAGE) [Trail 2002]; 110000 Da (gel filtration) [Trail 2002]
pH optimum in Fusarium graminearum: 7 (D-fructose reduction) [Trail 2002]; 9 (D-mannitol oxidation) [Trail 2002]

Protein in Pseudomonas fluorescens: studied in [Klimacek 2003, Bubner 2008]
Natural substrates and products in Pseudomonas fluorescens: D-mannitol + NADP+ <=> D-fructose + NADPH + H+ [Bubner 2008]
Substrates and products in Pseudomonas fluorescens: specific for transferring the 4-pro-S hydrogen from NAD(P)H [Klimacek 2003]; D-mannitol + NADP+ <=> D-fructose + NADPH + H+ (only the mutant enzymes D69A amd E68K, the wild-type enzyme utilizes NAD(H) as cofactor, EC 1.1.1.67) [Bubner 2008]
Cofactors in Pseudomonas fluorescens: NADP+ [Bubner 2008]; NADPH [Bubner 2008]
Metals and ions in Pseudomonas fluorescens: no metal cofactor required [Klimacek 2003]
KM in Pseudomonas fluorescens: steady-state kinetic analysis, recombinant mutant enzymes, overview [Bubner 2008]
Variants in Pseudomonas fluorescens: D69A (site-directed mutagenesis, the mutant shows an altered cofactor specificity compared to the wild-type enzyme, cf. EC 1.1.1.67, which is switched to NADP(H), NADP(H) is equally utilized as NAD(H)) [Bubner 2008]; E68K (site-directed mutagenesis, the mutant shows an altered cofactor specificity compared to the wild-type enzyme, cf. EC 1.1.1.67, which is switched to NADP(H), NADP(H) is preferred by 10fold over NAD(H)) [Bubner 2008]
Subunits in Pseudomonas fluorescens: structure-function analysis of enzyme and the family of polyol-specific long-chain dehydrogenases/reductases. G33 is in the N-terminal coenzyme-binding domain, D230 and K295 are at an interdomain segment contributing to the active site in which K295 likely functions as the catalytic general acid/base [Klimacek 2003]
pH optimum in Pseudomonas fluorescens: 8 (assay at, both reaction directions) [Bubner 2008]
Temperature optimum in Pseudomonas fluorescens: 25 °C (assay at, both reaction directions) [Bubner 2008]
Cloning in Pseudomonas fluorescens: expression of mutant enzymes in Escherichia coli strain JM109 [Bubner 2008]
Names used in Pseudomonas fluorescens: PSLDR [Klimacek 2003]

Protein in Diplodia viticola Desm.: studied in [Strobel 1965]
Natural substrates and products in Diplodia viticola Desm.: D-fructose + NADPH <=> D-mannitol + NADP+ [Strobel 1965]; D-mannitol + NADP+ <=> D-fructose + NADPH + H+ (more specific for D-mannitol than for sorbitol or D-arabinitol) [Strobel 1965]; D-mannitol + NADP+ <=> D-fructose + NADPH + H+ (involved in the mannitol cycle, important for NADPH regeneration) [Strobel 1965]
Substrates and products in Diplodia viticola Desm.: D-arabinitol + NADP+ <=> D-xylulose + NADPH + H+ [Strobel 1965]; L-sorbitol + NADP+ <=> L-sorbose + NADPH [Strobel 1965]
Cofactors in Diplodia viticola Desm.: NADP+ (specific for NADP+) [Strobel 1965]
Inhibitors (-) in Diplodia viticola Desm.: Hg2+ (90% inhibition of D-mannitol oxidation at 1 mM) [Strobel 1965]
KM in Diplodia viticola Desm.: 0.082 mM for NADP+ [Strobel 1965]; 128 mM for D-mannitol [Strobel 1965]
Source tissue in Diplodia viticola Desm.: mycelium [Strobel 1965]
Thermal stability in Diplodia viticola Desm.: 50 °C (75% inactivation in 5 min) [Strobel 1965]
Storage in Diplodia viticola Desm.: 4°C, no loss of activity within 1 month [Strobel 1965]
Purification in Diplodia viticola Desm.: partial [Strobel 1965]

Protein in Agaricus campestris: studied in [Edmundowicz 1963]
Natural substrates and products in Agaricus campestris: D-fructose + NADPH <=> D-mannitol + NADP+ [Edmundowicz 1963]; D-mannitol + NADP+ <=> D-fructose + NADPH + H+ [Edmundowicz 1963]
Cofactors in Agaricus campestris: NAD+ (5-10% of the activity with NADP+) [Edmundowicz 1963]; NADH (5-10% of the activity with NADPH) [Edmundowicz 1963]; NADP+ (specific for NADP+) [Edmundowicz 1963]; NADP+ (5-10% of the activity if cofactor is replaced by NAD+) [Edmundowicz 1963]; NADPH (5-10% of the activity if cofactor is replaced by NADH) [Edmundowicz 1963]
KM in Agaricus campestris: 0.016 mM for NADPH [Edmundowicz 1963]; 0.022 mM for NADP+ [Edmundowicz 1963]; 0.46 mM for D-mannitol [Edmundowicz 1963]; 1.4 mM for D-fructose [Edmundowicz 1963]
Source tissue in Agaricus campestris: fruit body [Edmundowicz 1963]

Protein in Laminaria digitata: studied in [Grant 1981]
Natural substrates and products in Laminaria digitata: D-fructose + NADPH <=> D-mannitol + NADP+ [Grant 1981]; D-mannitol + NADP+ <=> D-fructose + NADPH + H+ [Grant 1981]
Cofactors in Laminaria digitata: NADP+ (cannot be replaced by NAD+) [Grant 1981]; NADPH (cannot be replaced by NADH) [Grant 1981]
Metals and ions in Laminaria digitata: Mg2+ (25% activation at 5 mM) [Grant 1981]
Source tissue in Laminaria digitata: leaf [Grant 1981]
pH optimum in Laminaria digitata: 7.5 (D-fructose reduction) [Grant 1981]; 7.9-8.3 (D-mannitol oxidation) [Grant 1981]

Protein in Melampsora lini: studied in [Clancy 1980]
Natural substrates and products in Melampsora lini: D-fructose + NADPH <=> D-mannitol + NADP+ [Clancy 1980]; D-mannitol + NADP+ -> D-fructose + NADPH + H+ [Clancy 1980]
Cofactors in Melampsora lini: NADP+ (specific for NADP+) [Clancy 1980]; NADPH [Clancy 1980]
Source tissue in Melampsora lini: mycelium (inducible by D-mannitol or D-glucitol) [Clancy 1980]; uredospore [Clancy 1980]

Protein in Trichoderma reesei: synonym Trichoderma reesei [Metz 2009]
Substrates and products in Trichoderma reesei: D-mannitol + NADP+ <=> D-fructose + NADPH + H+ [Metz 2009]
Cofactors in Trichoderma reesei: NADP+ [Metz 2009]
Activators (+) in Trichoderma reesei: not induced by L-arabinose, but expressed at low levels during growth on different carbon sources [Metz 2009]
Names used in Trichoderma reesei: D-mannitol 2-dehydrogenase [Metz 2009]; LXR1 [Metz 2009]; MDH [Metz 2009]

Protein in Lentinula edodes: studied in [Kulkarni 1990]
Natural substrates and products in Lentinula edodes: D-fructose + NADPH -> D-mannitol + NADP+ [Kulkarni 1990]
Cofactors in Lentinula edodes: NADP+ [Kulkarni 1990]; NADPH [Kulkarni 1990]
Source tissue in Lentinula edodes: fruit body (highest activity in stages 2 and 3) [Kulkarni 1990]; mycelium [Kulkarni 1990]

Protein in Aspergillus nidulans: studied in [Singh 1988]
Natural substrates and products in Aspergillus nidulans: D-mannitol + NADP+ -> D-fructose + NADPH + H+ [Singh 1988]
Cofactors in Aspergillus nidulans: NADP+ [Singh 1988]
Source tissue in Aspergillus nidulans: mycelium [Singh 1988]

Protein in Botrytis cinerea / Ceratocystis multiannulata / Cladosporium cladosporioides / Neurospora crassa / Penicillium glabrum / Talaromyces islandicus / Thermomyces lanuginosus: studied in [Hult 1980]
Natural substrates and products in Botrytis cinerea / Ceratocystis multiannulata / Cladosporium cladosporioides / Neurospora crassa / Penicillium glabrum / Talaromyces islandicus / Thermomyces lanuginosus: D-mannitol + NADP+ -> D-fructose + NADPH + H+ (involved in the mannitol cycle, important for NADPH regeneration) [Hult 1980]
Cofactors in Botrytis cinerea / Ceratocystis multiannulata / Cladosporium cladosporioides / Neurospora crassa / Penicillium glabrum / Talaromyces islandicus / Thermomyces lanuginosus: NADP+ (specific for NADP+) [Hult 1980]
Source tissue in Botrytis cinerea / Ceratocystis multiannulata / Cladosporium cladosporioides / Neurospora crassa / Penicillium glabrum / Talaromyces islandicus / Thermomyces lanuginosus: cell culture [Hult 1980]

Protein in Gluconobacter oxydans IFO 12528: studied in [Adachi 1999]
Natural substrates and products in Gluconobacter oxydans IFO 12528: D-fructose + NADPH -> D-mannitol + NADP+ [Adachi 1999]; D-mannitol + NADP+ <=> D-fructose + NADPH + H+ [Adachi 1999]
Substrates and products in Gluconobacter oxydans IFO 12528: L-sorbitol + NADP+ <=> L-sorbose + NADPH (4% of the activity compared to D-mannitol) [Adachi 1999]

Protein in Cenococcum graniforme: studied in [Martin 1985]
Natural substrates and products in Cenococcum graniforme: D-mannitol + NADP+ -> D-fructose + NADPH + H+ (involved in the mannitol cycle, important for NADPH regeneration) [Martin 1985]
Cofactors in Cenococcum graniforme: NADP+ [Martin 1985]
Source tissue in Cenococcum graniforme: mycelium [Martin 1985]

Protein in Alternaria alternata A5: studied in [Velez 2008]
Substrates and products in Alternaria alternata A5: D-mannitol + NAD(P)+ -> D-fructose + NAD(P)H + H+ [Velez 2008]; D-mannitol + NADP+ <=> D-fructose + NADPH + H+ [Velez 2008]

Protein in Starmerella magnoliae HH-01: studied in [Lee 2007]
Natural substrates and products in Starmerella magnoliae HH-01: D-mannitol + NADP+ <=> D-fructose + NADPH + H+ [Lee 2007]

Protein in Trichoderma reesei QM9414: synonym Trichoderma reesei [Metz 2009]
Substrates and products in Trichoderma reesei QM9414: D-mannitol + NADP+ <=> D-fructose + NADPH + H+ [Metz 2009]

Protein in Limosilactobacillus reuteri CRL 1101: Lreu_1860 (A5VMM4) [Ortiz 2017]

References:
[Grant 1981] Grant, C.R.; Rees, T.A. Sorbitol metabolism by apple seedlings (1981), Phytochemistry, 20, 1505-1511.
[Singh 1988] Singh, M.; Scrutton, N.S.; Scrutton, M.C. NADPH generation in Aspergillus nidulans: is the mannitol cycle involved? (1988), J. Gen. Microbiol., 134, 643-654.
[Hult 1980] Hult, K.; Veide, A.; Gatenbeck, S. The distribution of the NADPH regenerating mannitol cycle among fungal species (1980), Arch. Microbiol., 128, 253-255.
[Adachi 1999] Adachi, O.; Toyama, H.; Matsushita, K. Crystalline NADP-dependent D-mannitol dehydrogenase from Gluconobacter suboxydans (1999), Biosci. Biotechnol. Biochem., 63, 402-407.
[Kulkarni 1990] Kulkarni, R.K. Mannitol metabolism in Lentinus edodes, the shiitake mushroom (1990), Appl. Environ. Microbiol., 56, 250-253.
[Martin 1985] Martin, F.; Canet, D.; Marchal, J.P. 13C Nuclear magnetic resonance study of mannitol cycle and trehalose synthesis during glucose utilization by the ectomycorrhizal ascomycete Cenococcum graniforme (1985), Plant Physiol., 77, 499-502.
[Boutelje 1983] Boutelje, J.; Hult, K.; Gatenbeck, S. Mannitol dehydrogenase from industrial waste mycelium of Penicillium chrysogenum. Purification, properties and possible use in cofactor regenerating systems in vitro (1983), Eur. J. Appl. Microbiol. Biotechnol., 17, 7-12.
[Clancy 1980] Clancy, F.G.; Coffey, M.D. Polyol dehydrogenases in the rust fungus, Melampsora lini (Ehrenb.) Lev. (1980), J. Gen. Microbiol., 120, 85-88.
[Strobel 1965] Strobel, G.A.; Kosuge, T. Polyol metabolism in Diplodia viticola Desm. (1965), Arch. Biochem. Biophys., 109, 622-626.
[Edmundowicz 1963] Edmundowicz, J.M.; Wriston, J.C. Mannitol dehydrogenase from Agaricus campestris (1963), J. Biol. Chem., 238, 3539-3541.
[Saha 2004] Saha, B.C. Purification and characterization of a novel mannitol dehydrogenase from Lactobacillus intermedius (2004), Biotechnol. Prog., 20, 537-542.
[Klimacek 2003] Klimacek, M.; Kavanagh, K.L.; Wilson, D.K.; Nidetzky, B. Pseudomonas fluorescens mannitol 2-dehydrogenase and the family of polyol-specific long-chain dehydrogenases/reductases: sequence-based classification and analysis of structure-function relationships (2003), Chem. Biol. Interact., 143-144, 559-582.
[Trail 2002] Trail, F.; Xu, H. Purification and characterization of mannitol dehydrogenase and identification of the corresponding cDNA from the head blight fungus, Gibberella zeae (Fusarium graminearum) (2002), Phytochemistry, 61, 791-796.
[Schneider 2006] Schneider, P.B.; Denk, U.; Breitenbach, M.; Richter, K.; Schmid-Grendelmeier, P.; Nobbe, S.; Himly, M.; Mari, A.; Ebner, C.; Simon-Nobbe, B. Alternaria alternata NADP-dependent mannitol dehydrogenase is an important fungal allergen (2006), Clin. Exp. Allergy, 36, 1513-1524.
[Voegele 2005] Voegele, R.T.; Hahn, M.; Lohaus, G.; Link, T.; Heiser, I.; Mendgen, K. Possible roles for mannitol and mannitol dehydrogenase in the biotrophic plant pathogen Uromyces fabae (2005), Plant Physiol., 137, 190-198.
[Lee 2007] Lee, J.; Oh, D.; Song, H.; Kim, I. Ca2+ and Cu2+ supplementation increases mannitol production by Candida magnoliae (2007), Biotechnol. Lett., 29, 291-294.
[Bubner 2008] Bubner, P.; Klimacek, M.; Nidetzky, B. Structure-guided engineering of the coenzyme specificity of Pseudomonas fluorescens mannitol 2-dehydrogenase to enable efficient utilization of NAD(H) and NADP(H) (2008), FEBS Lett., 582, 233-237.
[Velez 2008] Velez, H.; Glassbrook, N.J.; Daub, M.E. Mannitol biosynthesis is required for plant pathogenicity by Alternaria alternata (2008), FEMS Microbiol. Lett., 285, 122-129.
[Metz 2009] Metz, B.; de Vries, R.P.; Polak, S.; Seidl, V.; Seiboth, B. The Hypocrea jecorina (syn. Trichoderma reesei) lxr1 gene encodes a D-mannitol dehydrogenase and is not involved in L-arabinose catabolism (2009), FEBS Lett., 583, 1309-1313.
[Ortiz 2017] Ortiz, M.E.; Bleckwedel, J.; Fadda, S.; Picariello, G.; Hebert, E.M.; Raya, R.R.; Mozzi, F. Global analysis of mannitol 2-dehydrogenase in Lactobacillus reuteri CRL 1101 during mannitol production through enzymatic, genetic and proteomic approaches (2017), PLoS ONE, 12, e0169441 .